The BMP signaling cascade in osteoblast differentiation
Co-occurrence of frameshift mutations in SMAD6 and TCF12 in a child with complex craniosynostosis. Andrew T. Timberlake, et al. Hum Genome Var. 2018;5:14. PMC6023907, F3

BMP receptors phosphorylate receptor-SMADs upon ligand binding. SMAD6 is a member of the inhibitory-SMAD family that prevents nuclear translocation of activated SMAD4/receptor-SMAD complexes. TCF12 and TWIST1 are basic helix-loop-helix transcription factors that heterodimerize and inhibit transcription downstream of BMP signaling. The co-occurrence of loss-of-function mutations in two master regulators of this signaling pathway that can cause craniosynostosis independently was predicted to result in severely impaired inhibition of BMP/SMAD signaling and excessive osteogenic drive

Candidate Homo sapiens genes, from OCR of the figure and alias matching: SMAD4, SMAD6, TCF12, TWIST1, MSX2, RUNX2
